Carbanilides
Homo sapiens, Comparative Toxicogenomics Database, MeSH D002224

Interactions in context:
- Carbanilides analog binds to and results in decreased activity of CXCR2 protein (PMID 16182534)
